Pathway figure: Emerging Link between Tsc1 and FNIP Co-Chaperones of Hsp90 and Cancer
Paper: Emerging Link between Tsc1 and FNIP Co-Chaperones of Hsp90 and Cancer. Sarah J. Backe, et al. Biomolecules. 2022 Jul;12(7):928. PMC9312812, F5
Possible Homo sapiens genes, matched automatically to the figure's text: MTOR, FLCN, FNIP1, TTI1, FNIP2, DEPTOR, MLST8, RHEB, TSC1, TSC2

Caption: Hsp90 clients in the mTOR pathway. A schematic representation of the mTOR pathway highlighting the components that are Hsp90 clients (red).
